# 3-Hydroxy-4-hydroxymethyl-2-methylpyridine-5-carboxylate <=> 5-Pyridoxolactone + H2O
KEGG reaction R04593

## Equation
3-Hydroxy-4-hydroxymethyl-2-methylpyridine-5-carboxylate <=> 5-Pyridoxolactone + H2O

## Compounds
- H2O (C00001, H2O)
- 3-Hydroxy-4-hydroxymethyl-2-methylpyridine-5-carboxylate (C04773, C8H9NO4)
- 5-Pyridoxolactone (C06052, C8H7NO3)

## Substrate-product pairs
- 3-Hydroxy-4-hydroxymethyl-2-methylpyridine-5-carboxylate / 5-Pyridoxolactone (RC00826)

## Pathways
- Vitamin B6 metabolism (map00750)
